CPD-624 (cpd24626) in ModelSEED biochemistry

formula C10H14NO12PR, charge -3; SMILES *C(=O)NC1[C@H]([C@H](O)[C@H](O)COP(=O)([O-])[O-])OC(O)(C(=O)[O-])C[C@@H]1O

Synonyms: an N-acyl-neuraminate 9-phosphate

MetaCyc CPD-624

Formed in:
- H2O + Phosphoenolpyruvate + CPD-841 <=> Phosphate + CPD-624 (rxn18931, EC 2.5.1.57)
Consumed in:
- H2O + CPD-624 <=> Phosphate + CPD-1119 (rxn20234, EC 3.1.3.29)